Isocitrate dehydrogenase [NADP], mitochondrial (gene IDH2, UniProt Q04467, BMDBP00448)

Organism: Bos taurus
Type: enzyme
EC: 1.1.1.42, 1.1.1.-
General function: Energy production and conversion
Specific function: Plays a role in intermediary metabolism and energy production. It may tightly associate or interact with the pyruvate dehydrogenase complex.

Associated metabolites
Isocitric acid; Oxoglutaric acid; NADP; NADPH; Magnesium; NAD; Manganese; NADH; Oxalosuccinic acid